NPM2: pathway-derived functional interactions
Reactome functional interaction network. Organism: Homo sapiens.

- NPM2 acts on [catalysis, shared input] H1-8, H2AX, H3-3A, H4C1.
- NPM2 is functionally linked, without direction, to [same complex, shared input] HIRA, PRM1.